Candidate Homo sapiens genes, from OCR of the figure and alias matching: VCP, TRIM21, DNAJB1

Caption: Autophagy, the ER-associated degradation (ERAD) pathway, the JUxta Nuclear Quality (JUNQ) control compartment, and the Insoluble Protein Deposit (IPOD) systems are cellular mechanisms responsible for protein maintenance. These systems are dependent on many chaperones and transport proteins for successful protein management. Mca1, Hsp104, Hsp40, Ydj1, Ssa1, VCP/p97, and p62 are some of the important chaperones in protein quality control systems. Most misfolded/aggregated proteins are initially processed in the ERAD and autophagy systems. The chaperones are very active in these protein quality control systems. But once proteins become terminally aggregated, the IPOD and JUNQ systems are utilized by the cell as alternate pathways for damage control. The upregulation of Mca1, Hsp104, Ydj1, p62, Ssa1, Hsp40 and VCP/p97 in ASH may indicate that autophagy, the ERAD, the JUNQ, and the IPOD systems are active in ASH.
Paper: THE MECHANISMS OF MALLORY-DENK BODY FORMATION ARE SIMILAR TO THE FORMATION OF AGGRESOMES IN ALZHEIMER’S DISEASE AND OTHER NEURODEGENERATIVE DISORDERS. SW French, et al. Exp Mol Pathol. ;100(3):426-433. PMC4899135, F5
Pathway figure: Autophagy, the ER-associated degradation (ERAD) pathway, the JUxta Nuclear Quality (JUNQ) control compartment, and the Insoluble Protein Deposit (IPOD) systems are cellular mechanisms responsible for protein maintenance
